Possible Homo sapiens genes, matched automatically to the figure's text: SMO, SUFU, KIF7

Caption: PCP and SHH Signaling pathways. (a) Core planar cell polarity proteins asymmetrically distributed in two epithelial cells. Epithelial cells in contact with each other partition one group of proteins (FZD, DSH shown in blue) to the proximal side of the cell and another group (VANG, PK shown in orange) to the distal. FMI (shown in pink) forms a complex with FZD at the proximal surface of the membrane and VANG on the distal. Across cell junctions, FMI from one cell binds to FMI on the adjacent cell, which connects each cell within a sheet of epithelium. DSH and PK maintain asymmetry in a cell by functioning as inhibitors of each other. (b) In the absence of SHH, the pathway is in an “off” state in which PTCH (purple) inhibits SMO (green) at the cell membrane. SMO is then held captive on the membrane of vesicles (not depicted). This activates a complex of FUSED, SUFU, KIF7, and microtubules to process GLI into its transcriptional repressive form. The result is the repression of Hedgehog target genes. (c) In the “on” state, Sonic Hedgehog (pink) binds to PTCH, which relieves the repression on SMO. After SMO activation, GLI is left unprocessed and is able to enter the nucleus to stimulate Hedgehog target gene expression
Paper: Extracellular Regulation of the Mitotic Spindle and Fate Determinants Driving Asymmetric Cell Division. Prestina Smith, et al. Results Probl Cell Differ. ;61:351-373. PMC5722026, F1
Pathway figure: PCP and SHH Signaling pathways
